Pigf (MGI:MGI:99462)
GO-CAM causal activity model. Organism: Mus musculus.

Annotated activities:
- Pigf has mannose-ethanolamine phosphotransferase activity [author statement supported by traceable reference: PMID 15632136]